Reaction: H+ + L-Lysine + NADPH + O2 <-> H2O + NADP+ + N6-Hydroxy-L-lysine (SABIO-RK)